A drug

## Properties
  Formula: C27H34ClN5O3
  Exact mass: 511.2350
  Mol weight: 512.04

## Efficacy
  Immunomodulator

## Targets
  CCL11

## Pathways of the targets
  Cytokine-cytokine receptor interaction (hsa04060)
  Chemokine signaling pathway (hsa04062)

The drug described above: Lazucirnon (USAN)
KEGG drug D11741

## Classification
  Target-based classification of drugs > Signaling molecules and receptors > Cytokines > Chemokines > CCL11

## Comment
  Treatment of wet age-related macular degeneration, Parkinson's disease, Alzheimer's disease and/or eosinophilic disease
  Chemical structure group: DG03095

## Cross-references
  CAS: 1251528-23-0
  PubChem: 405226607
